Summary of the UPR pathway in rotavirus infected cells
Rotavirus infection activates the UPR but modulates its activity. Jose Luis Zambrano, et al. Virol J. 2011;8:359-359. PMC3149005, Figure 6

Summary of the UPR pathway in rotavirus infected cells. 6A: 1A) Under ER stress, GRP78 is uncoupled from UPR sensors. 2A) ATF6 translocates to the Golgi where it is cleaved and transported to the nucleus. 3A) PERK is auto-phosphorylated. P-PERK phosphorylates eIF2α, stimulating the expression of ATF4, a transcription factor that is transported to the nucleus. 4A) IRE1 is auto-phosphorylated leading to splicing of XBP1 mRNA. XBP1 is transported to the nucleus. Phosphorylation of IRE1 may trigger autophagy via the JNK pathway. 5A) ATF6, ATF4 and XBP1 are bind to DNA upstream of UPR Element (UPRE) and ER Stress Element (ESRE) that triggers over-expression of other transcription factors and ER resident chaperones. Stress effectors proteins CHOP, GADD34, and Nrf2 may induce activation of other metabolic pathways, stress response or apoptosis. 6B: 1B) Viroplasms begin to assemble 3 hpi and interaction with the ER may induce morphological changes and rearrangement of the ER membrane. 2B) Chaperones are condensed around viroplasms. 3B) ATF6 is immobilized in the ER-viroplasms complex preventing its transport to the nucleus. 4B) p-PERK signal is sequestered within the viroplasms. 5B) XBP1 is expressed and directed to the ER-viroplasm complex. 6B) UPR effector proteins are expressed but their nuclear transport is blocked and instead they are sequestered in or around viroplasms.

Possible Homo sapiens genes, matched automatically to the figure's text: ATF6, ATF4, RET
